OptFlux repository model iJK849: purine
Organism: an organism that the file does not name
29 reactions.

1. adenylate kinase
   ATP C10H12N5O13P3 + AMP C10H12N5O7P => 2 ADP C10H12N5O10P2  (mitochondrion)

2. CMP
   CMP C9H12N3O8P + H2O => cyt + Phosphate  (cytosol)

3. UMP
   UMP C9H11N2O9P + H2O => urid + Phosphate  (cytosol)

4. Myo-inositol 1-phosphatase
   IMP C10H11N4O8P + H2O => inos + Phosphate  (cytosol)

5. GMP
   GMP C10H12N5O8P + H2O => guans + Phosphate  (cytosol)

6. DTMP
   DTMP C10H13N2O8P + H2O => thym + Phosphate  (cytosol)

7. DCMP
   DCMP C9H12N3O7P + H2O <=> c + Phosphate  (cytosol)

8. DGMP
   DGMP C10H12N5O7P + H2O <=> g + Phosphate  (cytosol)

9. DUMP
   DUMP C9H11N2O8P + H2O <=> u + Phosphate  (cytosol)

10. ADEN_M
   H2O + AMP C10H12N5O7P => aden + Phosphate  (mitochondrion)

11. DAMP_M
   a + Phosphate <=> DAMP C10H12N5O6P + H2O  (mitochondrion)

12. CMP_M
   CMP C9H12N3O8P + H2O => cyt + Phosphate  (mitochondrion)

13. UMP_M
   UMP C9H11N2O9P + H2O => urid + Phosphate  (mitochondrion)

14. IMP_M
   IMP C10H11N4O8P + H2O => inos + Phosphate  (mitochondrion)

15. GMP_M
   GMP C10H12N5O8P + H2O => guans + Phosphate  (mitochondrion)

16. DTMP_m
   DTMP C10H13N2O8P + H2O => thym + Phosphate  (mitochondrion)

17. DCMP_M
   DCMP C9H12N3O7P + H2O <=> c + Phosphate  (mitochondrion)

18. DGMP_M
   DGMP C10H12N5O7P + H2O <=> g + Phosphate  (mitochondrion)

19. DUMP_m
   DUMP C9H11N2O8P + H2O <=> u + Phosphate  (mitochondrion)

20. 2'-Deoxyguanosine 5'-diphosphate:oxidized-thioredoxin 2'-oxidoreductase
   thrdx + GDP C10H12N5O11P2 <=> DGDP C10H12N5O10P2 + thrdxdis + H2O  (cytosol)

21. NDK1857
   ATP C10H12N5O13P3 + DGDP C10H12N5O10P2 => ADP C10H12N5O10P2 + DGTP C10H12N5O13P3  (cytosol)

22. adenylosuccinate synthetase
   GTP C10H12N5O14P3 + IMP C10H11N4O8P + asp => GDP C10H12N5O11P2 + Phosphate + adsucc  (cytosol)

23. adenylosuccinate lyase
   adsucc => fum + AMP C10H12N5O7P  (cytosol)

24. adenylate kinase
   ATP C10H12N5O13P3 + AMP C10H12N5O7P => 2 ADP C10H12N5O10P2 + H+  (cytosol)

25. adenylate kinase
   ATP C10H12N5O13P3 + DAMP C10H12N5O6P => ADP C10H12N5O10P2 + H+  (cytosol)

26. adenylate kinase
   ATP C10H12N5O13P3 + DAMP C10H12N5O6P => DADP C10H12N5O9P2 + H+  (compartment p)

27. adenylate kinase
   ATP C10H12N5O13P3 + AMP C10H12N5O7P => 2 ADP C10H12N5O10P2 + H+  (compartment p)

28. NDK330
   ATP C10H12N5O13P3 + GDP C10H12N5O11P2 => ADP C10H12N5O10P2 + GTP C10H12N5O14P3  (cytosol)

29. NDK1137
   ATP C10H12N5O13P3 + DADP C10H12N5O9P2 => ADP C10H12N5O10P2 + DATP C10H12N5O12P3  (cytosol)